# beta-catenin-like protein 1
KEGG ortholog K12864
Symbol: CTNNBL1

Pathways:
- Spliceosome (map03040)

Diseases:
- Disorders of adaptive immunity (H02526)

Functional classification:
- KEGG Orthology (KO) > Brite Hierarchies > Protein families: genetic information processing > Spliceosome
- Spliceosome > Complex B > Other components > Prp19 complex
- Spliceosome > Complex C > Other components > Prp19-CDC5 complex

Genes in model organisms:
- Homo sapiens (human): CTNNBL1
- Mus musculus (house mouse): Ctnnbl1
- Drosophila melanogaster (fruit fly): CG11964
- Caenorhabditis elegans (nematode): ctnb-1
- Arabidopsis thaliana (thale cress): AT3G02710
- Rattus norvegicus (rat): Ctnnbl1
- Danio rerio (zebrafish): ctnnbl1
- Schizosaccharomyces pombe (fission yeast): SPOM_SPAC1952.06C
- Oryza sativa japonica (Japanese rice): 4331250

References:
- Jabbour L et al. Sequence, gene structure, and expression pattern of CTNNBL1, a minor-class intron-containing gene--evidence for a role in apoptosis. Genomics 81:292-303 (2003) doi:10.1016/S0888-7543(02)00038-1
